MNXR170248: ankyrin-repeat-histidine dioxagenase

Reaction: L-histidyl-[ankyrin-repeat domain protein] (MNXM1090756) + 2-oxoglutarate (MNXM1368744) + O2 (MNXM735438) = (3S)-3-hydroxy-L-histidyl-[ankyrin-repeat domain protein] (MNXM1090757) + CO2 (MNXM13) + succinate (MNXM25)
Not balanced or not checked.
EC numbers: 1.14.11.n4 (ankyrin-repeat-histidine dioxagenase)

The same reaction in each source database:
- Rhea 54264: L-histidyl-[ankyrin-repeat domain protein] + 2-oxoglutarate + O2 = (3S)-3-hydroxy-L-histidyl-[ankyrin-repeat domain protein] + succinate + CO2
